Reaction: hydrogencarbonate (MNXM1094693) [side 1] + leukotriene A4 (MNXM1371766) [side 2] + S-glutathionyl-ethacrynic-acid (MNXM162248) [side 1] = hydrogencarbonate (MNXM1094693) [side 2] + leukotriene A4 (MNXM1371766) [side 1] + S-glutathionyl-ethacrynic-acid (MNXM162248) [side 2]
Mass and charge balanced. Transport between compartments.
Compounds:
- hydrogencarbonate (MNXM1094693; chebi:17544), CHO3, charge -1, SMILES [H]OC(=O)[O-]
- leukotriene A4 (MNXM1371766; chebi:57463), C20H29O3, charge -1, SMILES CCCCC/C=C\C/C=C\C=C\C=C\[C@@H]1O[C@H]1CCCC(=O)[O-]
- S-glutathionyl-ethacrynic-acid (MNXM162248; biggM:HC02201), C23H27Cl2N3O9S, charge 0, SMILES C=C(CC)C(=O)C1=C(Cl)C(Cl)=C(OCC(=O)SC[C@H](NC(=O)CC[C@H](N)C(=O)O)C(=O)NCC(=O)O)C=C1

The same reaction in each source database:
- BiGG: Bicarbonate [extracellular] + Leukotriene A4 cytosol [cytosol] + S-glutathionyl-ethacrynic-acid [extracellular] = Bicarbonate [cytosol] + Leukotriene A4 cytosol [extracellular] + S-glutathionyl-ethacrynic-acid [cytosol]

Names: Resistance-Nodulation-Cell Division (RND)
EC numbers: 2.A.60.1.5
Source identifiers: BiGG r2244
MetaNetX MNXR106141
